GCN1: pathway-derived functional interactions
Reactome functional interaction network. Organism: Homo sapiens.

GCN1 acts on [catalysis] EIF2S1, EIF2S2, EIF2S3.
GCN1 is functionally linked, without direction, to [same complex, shared input] IMPACT.
GCN1 is functionally linked, without direction, to [same complex] EIF2AK4, FAU, RPL10, RPL10A, RPL11, RPL12, RPL13, RPL13A, RPL14, RPL15, RPL17, RPL18, RPL18A, RPL19, RPL21, RPL22, RPL23, RPL23A, RPL24, RPL26, RPL27, RPL27A, RPL28, RPL29, RPL3, RPL30, RPL31, RPL32, RPL34, RPL35, RPL35A, RPL36, RPL36A, RPL37, RPL37A, RPL38, RPL39, RPL4, RPL41, RPL5, RPL6, RPL7, RPL7A, RPL8, RPL9, RPLP0, RPLP1, RPLP2, RPS10, RPS11, RPS12, RPS13, RPS14, RPS15, RPS15A, RPS16, RPS17, RPS18, RPS19, RPS2, RPS20, RPS21, RPS23, RPS24, RPS25, RPS26, RPS27, RPS27A, RPS28, RPS29, RPS3, RPS3A, RPS4X, RPS4Y1, RPS5, RPS6, RPS7, RPS8, RPS9, RPSA, UBA52.